Abnormal phenotype of Nrf2 is associated with poor prognosis through hypoxic/VEGF-A-Rap1b/VEGFR2 pathway in gastric cancer
Abnormal phenotype of Nrf2 is associated with poor prognosis through hypoxic/VEGF-A-Rap1b/VEGFR2 pathway in gastric cancer. Ya Yang, et al. Aging (Albany NY). 2022 Apr 15;14(7):3293-3312. PMC9037254, F11

The scheme of hypoxic/VEGF-A-Rap1b/VEGFR2 pathway.

Text mining of the figure suggests these Mus musculus genes: Hif1a, Rap1b, Vegfa
